GDF5
Type: protein
Organism: Homo sapiens
Identifier: P43026
Protein name: Growth/differentiation factor 5

Curated causal relations that act on it:
- NOG (Noggin) down-regulates the activity of GDF5 by binding.
  Evidence (PMID 19956691; Homo sapiens; Regulation): We identified two mutations (N445K,T) in patients with multiple synostosis syndrome (SYM1) in the BMP–related ligand GDF5. Residue N445, situated within overlapping receptor and antagonist interfaces, is highly conserved among the BMP family with the exception of BMP9 and BMP10, in which it is substituted with lysine. Like the mutant GDF5, both BMPs are insensitive to NOGGIN and show a high chondrogenic activity.
  Evidence (PMID 21976273; Homo sapiens): Growth and differentiation factor 5 (GDF5), a member of the bone morphogenetic protein (BMP) family, is essential for cartilage, bone, and joint formation. Antagonists such as noggin counteract BMP signaling by covering the ligand's BMP type I (BMPRI) and type II (BMPRII, ActRII, ActRIIB) interaction sites. The mutation GDF5-S94N is located within the BMPRII interaction site, the so-called knuckle epitope, and was identified in patients suffering from multiple synostoses syndrome (SYNS).
- IL1B (Interleukin-1 beta) represses the expression of GDF5 by transcriptional regulation (indirect).
  Evidence (PMID 19818765; Homo sapiens, synoviocyte; Regulation): GDF-5 is suppressed by IL-1beta and enhances TGF-beta3-mediated chondrogenic differentiation in human rheumatoid fibroblast-like synoviocytes.
- TRPS1 (Zinc finger transcription factor Trps1) represses the expression of GDF5 by transcriptional regulation (indirect).
  Evidence (PMID 18363966; Mus musculus, chondrogenic cell; Regulation of expression): Treatment of cells with Gdf5 enhanced Trps1 protein levels and phosphorylation of p38 mitogen-activated protein kinase (MAPK) in a dose-dependent manner. Nuclear translocation of Trps1 was also induced by Gdf5. These effects were blocked by a dominant negative form of activin-linked kinase 6 (dn-Alk6) and by SB203580, an inhibitor of the p38 MAPK pathway. Conversely, Gdf5 expression was suppressed by the over-expression of Trps1.